Pathway: riboflavin biosynthesis
Organism: Methanothermobacter thermautotrophicus (strain ATCC 29096 / DSM 1053 / JCM 10044 / NBRC 100330 / Delta H) (Methanobacterium thermoautotrophicum)

Class: Cofactor biosynthesis

Member: 2,5-diamino-6-ribosylamino-4(3H)-pyrimidinone 5'-phosphate reductase, gene MTH_235, UniProt O26337, EC 1.1.1.302
  2,5-diamino-6-(1-D-ribitylamino)pyrimidin-4(3H)-one 5'-phosphate + NADP(+) = 2,5-diamino-6-(1-D-ribosylamino)pyrimidin-4(3H)-one 5'-phosphate + NADPH + H(+) [RHEA:27278]
  2,5-diamino-6-(1-D-ribitylamino)pyrimidin-4(3H)-one 5'-phosphate + NAD(+) = 2,5-diamino-6-(1-D-ribosylamino)pyrimidin-4(3H)-one 5'-phosphate + NADH + H(+) [RHEA:27274]
Member: 2-amino-5-formylamino-6-ribosylaminopyrimidin-4(3H)-one 5'-monophosphate deformylase, gene arfB (MTH_651), UniProt O26747, EC 3.5.1.102
  2-amino-5-formylamino-6-(5-phospho-D-ribosylamino)pyrimidin-4(3H)-one + H2O = 2,5-diamino-6-(1-D-ribosylamino)pyrimidin-4(3H)-one 5'-phosphate + formate + H(+) [RHEA:27282]
  Cofactors: Fe(2+), Zn(2+)
  Evidence for the pathway: by sequence model

Sub-pathway: 2-hydroxy-3-oxobutyl phosphate from D-ribulose 5-phosphate
Step 1 of 1: 3,4-dihydroxy-2-butanone 4-phosphate synthase, gene ribB (MTH_1499), UniProt O27543, EC 4.1.99.12
  D-ribulose 5-phosphate = (2S)-2-hydroxy-3-oxobutyl phosphate + formate + H(+) [RHEA:18457]
  Cofactors: Mg(2+), Mn(2+)
  Evidence for the pathway: by sequence model

Sub-pathway: riboflavin from 2-hydroxy-3-oxobutyl phosphate and 5-amino-6-(D-ribitylamino)uracil
Step 1 of 2: 6,7-dimethyl-8-ribityllumazine synthase, gene ribH (MTH_1390), UniProt O27443, EC 2.5.1.78
  (2S)-2-hydroxy-3-oxobutyl phosphate + 5-amino-6-(D-ribitylamino)uracil = 6,7-dimethyl-8-(1-D-ribityl)lumazine + phosphate + 2 H2O + H(+) [RHEA:26152]
  Evidence for the pathway: by sequence model
Step 2 of 2: Riboflavin synthase, gene ribC (MTH_134), UniProt O26237, EC 2.5.1.9
  2 6,7-dimethyl-8-(1-D-ribityl)lumazine + H(+) = 5-amino-6-(D-ribitylamino)uracil + riboflavin [RHEA:20772]
  Cofactors: Mg(2+)
  Regulation: Inhibited by EDTA.
